(2S)-3-sulfopropanediol sulfolyase
KEGG ortholog K25264
Symbol: hpsG
EC: 4.4.1.41

Reactions catalysed:
  (2S)-2,3-Dihydroxypropane-1-sulfonate <=> Hydroxyacetone + Sulfite (R12764)

Pathways:
  Sulfoquinovose metabolism (map00566)

Functional classification:
  KEGG Orthology (KO) > Not Included in Pathway or Brite > Unclassified: metabolism > Enzymes with EC numbers
  Enzymes > 4. Lyases > 4.4  Carbon-sulfur lyases > 4.4.1  Carbon-sulfur lyases (only sub-subclass identified to date) > 4.4.1.41  (2S)-3-sulfopropanediol sulfolyase

Cross-references:
  COG: COG1882

References:
  Liu J et al. Two radical-dependent mechanisms for anaerobic degradation of the globally abundant organosulfur compound dihydroxypropanesulfonate. Proc Natl Acad Sci U S A 117:15599-15608 (2020) doi:10.1073/pnas.2003434117
